Mcur1, Mcu mouse PMID:27184846
Organism: Mus musculus
Type: Gene Ontology causal activity model

Activities:
1. activity of Mcur1 [mutant phenotype: PMID 27184846]
   is causally upstream of or within step 2 (calcium ion import) [mutant phenotype: PMID 27184846]
2. calcium ion import
   occurs in: cardiac muscle myoblast [PMID 27184846]
3. activity of Mcur1 [mutant phenotype: PMID 27184846]
   is causally upstream of or within step 4 (calcium ion import) [mutant phenotype: PMID 27184846]
4. calcium ion import
   occurs in: endothelial cell [PMID 27184846]
5. activity of Mcur1 [mutant phenotype: PMID 27184846]
   is causally upstream of or within calcium ion transmembrane transport [mutant phenotype: PMID 27184846]
6. activity of Mcur1 [direct assay: PMID 27184846]
   is causally upstream of or within protein heterooligomerization [direct assay: PMID 27184846]
7. activity of Mcu [mutant phenotype: PMID 27184846]
   is causally upstream of or within step 8 (generation of precursor metabolites and energy) [mutant phenotype: PMID 27184846]
8. generation of precursor metabolites and energy
   occurs in: endothelial cell of vascular tree [PMID 27184846]
9. activity of Mcur1 [mutant phenotype: PMID 27184846]
   is causally upstream of or within step 10 (generation of precursor metabolites and energy) [mutant phenotype: PMID 27184846]
10. generation of precursor metabolites and energy
   occurs in: endothelial cell of vascular tree [PMID 27184846]
11. activity of Mcur1 [mutant phenotype: PMID 27184846]
   is causally upstream of or within step 12 (generation of precursor metabolites and energy) [mutant phenotype: PMID 27184846]
12. generation of precursor metabolites and energy
   occurs in: mitochondrion [PMID 27184846]
13. activity of Mcu [mutant phenotype: PMID 27184846]
   is causally upstream of or within step 14 (generation of precursor metabolites and energy) [mutant phenotype: PMID 27184846]
14. generation of precursor metabolites and energy
   occurs in: mitochondrion [PMID 27184846]
15. activity of Mcur1 [mutant phenotype: PMID 27184846]
   is causally upstream of or within step 16 (cell population proliferation) [mutant phenotype: PMID 27184846]
16. cell population proliferation
   occurs in: endothelial cell [PMID 27184846]
17. activity of Mcu [mutant phenotype: PMID 27184846]
   is causally upstream of or within step 18 (cell population proliferation) [mutant phenotype: PMID 27184846]
18. cell population proliferation
   occurs in: endothelial cell [PMID 27184846]
19. activity of Mcur1 [mutant phenotype: PMID 27184846]
   is causally upstream of or within step 20 (cell migration) [mutant phenotype: PMID 27184846]
20. cell migration
   occurs in: endothelial cell [PMID 27184846]
21. activity of Mcu [mutant phenotype: PMID 27184846]
   is causally upstream of or within step 22 (cell migration) [mutant phenotype: PMID 27184846]
22. cell migration
   occurs in: endothelial cell [PMID 27184846]
23. protein-containing complex binding, enabled by Mcur1 [direct assay: PMID 27184846]
24. protein-macromolecule adaptor activity, enabled by Mcur1 [direct assay: PMID 27184846]
Other statements:
- Mcur1
- molecular_function
- protein heterooligomerization
- protein-macromolecule adaptor activity

Gene products: Mcu, Mcur1